Reaction: Aldehydes (MNXM491164) + 2 a reduced cytochrome c550 (MNXM8482) = Primary-Alcohols (MNXM680779) + 2 an oxidized cytochrome c550 (MNXM8481)
Not balanced or not checked.
Compounds:
- Aldehydes (MNXM491164; seedM:cpd22319), CHO*, charge 0, SMILES [*]C([H])=O
- a reduced cytochrome c550 (MNXM8482; metacycM:Cytochromes-C550-Red), C34H32FeN4O4S2*2, charge -2, SMILES [*]SC(C)C1=C(C)C2=CC3=C(C(C)S[*])C(C)=C4C=C5C(C)=C(CCC(=O)[O-])C6=[N+]5[Fe-2]5(N7C(=CC1=[N+]25)C(C)=C(CCC(=O)[O-])C7=C6)N43
- Primary-Alcohols (MNXM680779; seedM:cpd27914), CH3O*, charge 0, SMILES [*]C([H])([H])O[H]
- an oxidized cytochrome c550 (MNXM8481; metacycM:Cytochromes-C550-Ox), C34H32FeN4O4S2*2, charge -1, SMILES [*]SC(C)C1=C(C)C2=CC3=C(C(C)S[*])C(C)=C4C=C5C(C)=C(CCC(=O)[O-])C6=[N+]5[Fe-]5(N7C(=CC1=[N+]25)C(C)=C(CCC(=O)[O-])C7=C6)N43

The same reaction in each source database:
- ModelSEED: 2 Cytochromes-C550-Ox + Primary-Alcohols = Aldehydes + 2 Cytochromes-C550-Red

Names: type I quinoprotein alcohol dehydrogenase; RXN-11333.c; alcohol dehydrogenase (cytochrome c); alcohol:cytochrome c oxidoreductase; quinoprotein ethanol dehydrogenase; RXN-11333.p
EC numbers: 1.1.2.8 (alcohol dehydrogenase (cytochrome c))
Source identifiers: ModelSEED rxn21643, ModelSEED rxn21644
MetaNetX MNXR175988
